ModelSEED model template for archaea, version 6. Each reaction is followed by the functional roles that bring it into a model.

O2 + Abomacetin => H2O + Erythromycin E (rxn03808; gapfilling)
S-Adenosyl-homocysteine + H+ + Abomacetin <=> S-Adenosyl-L-methionine + Erythromycin C (rxn03809; conditional)
Erythromycin C + dTDP-L-megosamine <=> dTDP + Megalomicin A (rxn04367; gapfilling)
dTDP + 3-O-Mycarosylerythronolide B <=> dTDP-beta-L-mycarose + Erythronolide B (rxn03819; conditional)
dTDP-beta-L-mycarose + Demethyllactenocin <=> dTDP + Demethylmacrocin (rxn14324; gapfilling)
S-Adenosyl-L-methionine + Demethylmacrocin <=> S-Adenosyl-homocysteine + H+ + Macrocin (rxn02052; conditional)
S-Adenosyl-L-methionine + Macrocin <=> S-Adenosyl-homocysteine + H+ + Tylosin (rxn02051; conditional)
3-O-Mycarosylerythronolide B + dTDP-alpha-D-desosamine <=> dTDP + Erythromycin D (rxn03820; conditional)
dTDP-D-mycaminose + Tylactone <=> dTDP + 5-O-beta-D-Mycaminosyltylactone (rxn04311; conditional)
dTDP-6-deoxy-D-allose + 5-O-beta-D-Mycaminosyltylonolide <=> dTDP + Demethyllactenocin (rxn04312; conditional)
dTDP-L-mycarose + Demethyllactenocin <=> dTDP + Demethylmacrocin (rxn04313; conditional)
dTDP-L-olivose + Oleandolide <=> dTDP + L-Olivosyl-oleandolide (rxn04316; gapfilling)
S-Adenosyl-L-methionine + L-Olivosyl-oleandolide <=> S-Adenosyl-homocysteine + H+ + L-Oleandrosyl-oleandolide (rxn04317; conditional)
dTDP-D-desosamine + L-Oleandrosyl-oleandolide <=> dTDP + Romicil (rxn04318; gapfilling)
dTDP-L-oleandrose + Avermectin B2a aglycone <=> dTDP + Avermectin B2a monosaccharide (rxn04345; conditional)
dTDP-L-oleandrose + Avermectin B2a monosaccharide <=> dTDP + Avermectin B2a (rxn04346; conditional)
dTDP-L-oleandrose + Avermectin A2a aglycone <=> dTDP + Avermectin A2a monosaccharide (rxn04347; conditional)
dTDP-L-oleandrose + Avermectin A2a monosaccharide <=> dTDP + Avermectin A2a (rxn04348; conditional)
dTDP-L-oleandrose + Avermectin B1a aglycone <=> dTDP + Avermectin B1a monosaccharide (rxn04349; conditional)
dTDP-L-oleandrose + Avermectin B1a monosaccharide <=> dTDP + Avermectin B1a (rxn04350; conditional)
dTDP-L-oleandrose + Avermectin A1a aglycone <=> dTDP + Avermectin A1a monosaccharide (rxn04351; conditional)
dTDP-L-oleandrose + Avermectin A1a monosaccharide <=> dTDP + Avermectin A1a (rxn04352; conditional)
dTDP-L-oleandrose + Avermectin B2b aglycone <=> dTDP + Avermectin B2b monosaccharide (rxn04353; conditional)
dTDP-L-oleandrose + Avermectin B2b monosaccharide <=> dTDP + Avermectin B2b (rxn04354; conditional)
dTDP-L-oleandrose + Avermectin A2b aglycone <=> dTDP + Avermectin A2b monosaccharide (rxn04355; conditional)
dTDP-L-oleandrose + Avermectin A2b monosaccharide <=> dTDP + Avermectin A2b (rxn04356; conditional)
dTDP-L-oleandrose + Avermectin B1b aglycone <=> dTDP + Avermectin B1b monosaccharide (rxn04357; conditional)
dTDP-L-oleandrose + Avermectin B1b monosaccharide <=> dTDP + Avermectin B1b (rxn04358; conditional)
dTDP-L-oleandrose + Avermectin A1b aglycone <=> dTDP + Avermectin A1b monosaccharide (rxn04359; conditional)
dTDP-L-oleandrose + Avermectin A1b monosaccharide <=> dTDP + Avermectin A1b (rxn04360; conditional)
S-Adenosyl-homocysteine + H+ + Erythromycin B <=> S-Adenosyl-L-methionine + Erythromycin D (rxn03821; conditional)
dTDP-D-desosamine + 10-Deoxymethynolide <=> dTDP + YC-17 (rxn04321; conditional)
NADPH + O2 + H+ + YC-17 => H2O + NADP + Neomethymycin (rxn04323; conditional)
dTDP-D-desosamine + Narbonolide <=> dTDP + Narbomycin (rxn04322; conditional)
NADPH + O2 + H+ + Narbomycin => H2O + NADP + Pikromycin (rxn04325; conditional)
NADPH + H+ + 5-Oxoavermectin ''2a'' aglycone <=> NADP + Avermectin B2a aglycone (rxn04333; gapfilling)
S-Adenosyl-L-methionine + Avermectin B2a aglycone <=> S-Adenosyl-homocysteine + H+ + Avermectin A2a aglycone (rxn04337; conditional)
NADPH + H+ + 5-Oxoavermectin ''1a'' aglycone <=> NADP + Avermectin B1a aglycone (rxn04334; gapfilling)
S-Adenosyl-L-methionine + Avermectin B1a aglycone <=> S-Adenosyl-homocysteine + H+ + Avermectin A1a aglycone (rxn04338; conditional)
NADPH + H+ + 5-Oxoavermectin ''2b'' aglycone <=> NADP + Avermectin B2b aglycone (rxn04335; gapfilling)
S-Adenosyl-L-methionine + Avermectin B2b aglycone <=> S-Adenosyl-homocysteine + H+ + Avermectin A2b aglycone (rxn04339; conditional)
NADPH + H+ + 5-Oxoavermectin ''1b'' aglycone <=> NADP + Avermectin B1b aglycone (rxn04336; gapfilling)
S-Adenosyl-L-methionine + Avermectin B1b aglycone <=> S-Adenosyl-homocysteine + H+ + Avermectin A1b aglycone (rxn04340; conditional)
NADPH + O2 + H+ + YC-17 => H2O + NADP + Methymycin (rxn04324; conditional)

The pathway above is Biosynthesis of 12-, 14- and 16-membered macrolides.